Equation: (2E)-geranyl diphosphate + H2O = (R)-alpha-terpineol + diphosphate
Left side:
- (2E)-geranyl diphosphate [geranyl diphosphate(3−)]: CHEBI:58057; formula C10H17O7P2, charge -3; SMILES CC(C)=CCC/C(C)=C/COP(=O)([O-])OP(=O)([O-])[O-]
- H2O [water]: CHEBI:15377; formula H2O, charge 0; SMILES O
Right side:
- (R)-alpha-terpineol [(R)-(+)-α-terpineol]: CHEBI:300; formula C10H18O, charge 0; SMILES CC1=CC[C@H](C(C)(C)O)CC1
- diphosphate [diphosphate(3−)]: CHEBI:33019; formula HO7P2, charge -3; SMILES O=P([O-])([O-])OP(=O)([O-])O
Reaction SMILES (left to right): CC(C)=CCC/C(C)=C/COP(=O)([O-])OP(=O)([O-])[O-].[H]O[H]>>[H][C@]1(C(C)(C)O)CC=C(C)CC1.O=P([O-])([O-])OP(=O)([O-])O
Status: approved, chemically balanced.

Enzymes curated in Swiss-Prot (8 proteins, 5 organisms):
- Magnolia grandiflora (Southern magnolia): (B3TPQ7; experimental; PMID:18467455)
- Pinus banksiana (Jack pine) (Pinus divaricata): TPS-Aterp (R9QMR5; physiological direction left-to-right; experimental; PMID:23679205)
- Psilocybe cubensis (Psychedelic mushroom) (Stropharia cubensis): cubE (A0A8H7XQ49; physiological direction left-to-right; experimental; PMID:40318115); cubD (A0A8H8CFI5; physiological direction left-to-right; experimental; PMID:40318115)
- Santalum album (Indian sandalwood): (B5A434; experimental; PMID:18541135); MonoTPS1 (F6M8I0; physiological direction left-to-right; experimental; PMID:18541135)
- Thymus caespititius (Cretan thyme) (Origanum caespititium): TPS5 (R4JJJ1; physiological direction left-to-right; experimental; PMID:23624978); TPS5 (R4JQS2; physiological direction left-to-right; experimental; PMID:23624978)

Literature: PMID:18467455, PMID:18541135

Enzyme classification: EC 4.2.3.112, (+)-alpha-terpineol synthase
Cross-references: MetaCyc RXN-12983; KEGG R09968
Rhea entry RHEA:32555.
